Pathway figure: Mitotic recombination in yeast: What we know and what we don’t know
Paper: Mitotic recombination in yeast: What we know and what we don’t know. Sue Jinks-Robertson, et al. Curr Opin Genet Dev. ;71:78-85. PMC8671248, F1

Caption: DSB repair models. Lines represent single DNA strands and arrowheads indicate 3’ ends. Dotted lines correspond to newly synthesized DNA and are colored to match the template. Pink and gray boxes are regions of hetDNA and gene conversion, respectively. The canonical DSBR pathway, in which both broken ends engage a repair template, is shown in the center. Cleavage of the two HJ intermediates in the same direction (both junctions horizontal or both vertical) generates a non-crossover (NCO) product, while cleavage in different directions leads to a crossover (CO). During SDSA (left side), only a single end interacts with the repair template and only NCOs are produced. NCOs generated by DSBR and SDSA can be distinguished by hetDNA position relative to the initiating DSB. BIR (right side) reflects either repair of a one-ended break or of a two-ended break when one end is lost. Following invasion of the repair template, conservative DNA synthesis restores the end of the broken duplex. See text for additional details.
